Kinetic measurements of one enzymatic reaction
Stevia rebaudiana: Hexosyltransferases (EC 2.4.1), UGT76G1 (Q6VAB4). Source: Functional genomics uncovers three glucosyltransferases involved in the synthesis of the major sweet glucosides of Stevia rebaudiana (PMID 15610349).
  forward direction; tissue leaf
Stevia rebaudiana: Hexosyltransferases (EC 2.4.1), UGT76G1 (Q6VAB4). Source: Hydrophobic recognition allows the glycosyltransferase UGT76G1 to catalyze its substrate in two orientations (PMID 31324778).
  forward direction

Reaction: UDPglucose + Steviolbioside <-> UDP + Rebaudioside B (SABIO-RK)